Reaction: H2O + Gly-Ala-Gly <-> Glycine + L-Alanylglycine (SABIO-RK)

Lactococcus lactis subsp. lactis bv. Diacetylactis: Aminopeptidases (EC 3.4.11), pepT (Q76HM5). Source: Characterization and kinetic analysis of enzyme-substrate recognition by three recombinant lactococcal tripeptidases (PMID 15752689).
  - Gly-Ala-Gly + H2O => L-Alanylglycine + Glycine; rate law Michaelis-Menten; recombinant; pH 7.5, 37 °C; Km(Gly-Ala-Gly) 0.00452 ± 0.00041 M, kcat 1093 ± 47 s^-1, kcat/Km(Gly-Ala-Gly) 2.42e+05 M^-1 s^-1